EC 6.3.2.61: tubulin-glutamate ligase

Reaction catalysed:
- n ATP + [tubulin]-L-glutamate + n L-glutamate = [tubulin]-(gamma-(poly-alpha-L-glutamyl)-L-glutamyl)-L-glutamate + n ADP + n phosphate
Other names: alpha-tubulin-glutamate ligase; tubulin polyglutamylase
Comments:
- The eukaryotic tubulin proteins, which polymerize into microtubules, are highly modified by the addition of side-chains.
- The polyglutamylation reaction catalyzed by this group of enzymes consists of two biochemically distinct steps: initiation and elongation.
- Initiation comprises the formation of an isopeptide bond with the gamma-carboxyl group of the glutamate acceptor site in a glutamate-rich C-terminal region of tubulin, whereas elongation consists of the addition of glutamate residues linked by regular peptide bonds to the gamma-linked residue.
- This entry describes enzymes that act on both alpha- and beta-tubulins.
Class: Ligases (EC 6.-.-.-) > Forming carbon-nitrogen bonds (EC 6.3.-.-) > Acid--amino-acid ligases (peptide synthases) (EC 6.3.2.-)
Rhea reactions: L-glutamyl-[tubulin] + L-glutamate + ATP = gamma-L-glutamyl-L-glutamyl-[tubulin] + ADP + phosphate + H(+) (RHEA:69192); gamma-L-glutamyl-L-glutamyl-[tubulin] + L-glutamate + ATP = L-glutamyl-gamma-L-glutamyl-L-glutamyl-[tubulin] + ADP + phosphate + H(+) (RHEA:69200); (L-glutamyl)(n)-gamma-L-glutamyl-L-glutamyl-[tubulin] + L-glutamate + ATP = (L-glutamyl)(n+1)-gamma-L-glutamyl-L-glutamyl-[tubulin] + ADP + phosphate + H(+) (RHEA:69208)
